In MSTN-null mice, regulators of the PI3K pathway and cell survival/apoptosis likely contribute to muscle hypertrophy
Molecular profiles of Quadriceps muscle in myostatin-null mice reveal PI3K and apoptotic pathways as myostatin targets. Ilham Chelh, et al. BMC Genomics. 2009;10:196-196. PMC2684550, Figure 2

In MSTN-null mice, regulators of the PI3K pathway and cell survival/apoptosis likely contribute to muscle hypertrophy. PI3K signalling pathway: PI3K, Phosphatidyl Inositol 3 Kinase; Akt, protein kinase B; GSK-3β, Glycogen synthase kinase 3β; eIF2B, eukaryotic protein synthesis initiation factor 2B; PTEN, tumour-suppressor phosphatase with tensin homology (the most important negative regulator of the cell survival signalling initiated by PI3K); DJ-1, a cancer- and Parkinson's disease-associated protein (a novel regulator of the PI3K-PTEN pathway). Survival/Anti-apoptotic factors: PINK1, PTEN-induced putative kinase; Dad1, defender against apoptotic death; TCTP, Translationally controlled tumour protein; 14-3-3E, 14-3-3 protein epsilon; Birc5, survivin.

Automatic matches of the figure's words to Homo sapiens gene names (unchecked): PTEN, PINK1, DAD1, BIRC5
